Pathway figure: Genome-scale mechanistic modeling of signaling pathways made easy: A bioconductor/cytoscape/web server framework for the analysis of omic data
Paper: Genome-scale mechanistic modeling of signaling pathways made easy: A bioconductor/cytoscape/web server framework for the analysis of omic data. Kinza Rian, et al. Comput Struct Biotechnol J. 2021;19:2968-2978. PMC8170118, F5
Possible Homo sapiens genes, matched automatically to the figure's text: LAT, RASSF1, RAF1, PLA2G4B, ELK1, ETS1

Caption: Perturbation effect. Effect of a knock-down in RAF1 gene over the RAS signaling pathway. Effector nodes and functions affected have been enhanced for clarity.
